Pendrin inhibition leading to altered amphibian metamorphosis
Adverse outcome pathway 192, AOP-Wiki. Short name: Pendrin inhib alters metamorphosis

Events in order:
1. Molecular initiating event: Inhibition, Pendrin [molecular level]
2. Key event: Thyroid hormone synthesis, Decreased [cellular level]
3. Key event: Thyroxine (T4) in serum, Decreased [tissue level]
4. Adverse outcome: Altered, Amphibian metamorphosis [organ level]

Causal links:
- Inhibition, Pendrin leads to Thyroid hormone synthesis, Decreased (adjacent, evidence low, quantitative understanding low)
- Thyroid hormone synthesis, Decreased leads to Thyroxine (T4) in serum, Decreased (adjacent, evidence high, quantitative understanding high)
- Thyroxine (T4) in serum, Decreased leads to Altered, Amphibian metamorphosis (non-adjacent, evidence high, quantitative understanding high)

Taxa (evidence): African clawed frog (low)
Life stages: Development (high)
Sex: Unspecific (high)

Regulatory relevance (Altered, Amphibian metamorphosis):
Altered metamorphosis is a critical apical endpoint evaluated as part of regulatory test guideline studies (OECD, 2009, 2015; US EPA 2009, 2015). Measurable effects on metamorphic rates can be an indication of endocrine disruption, and more specifically thyroid disruption, due to the requirement of thyroid hormone for amphibians to undergo metamorphosis. Although this outcome is evaluated at the level of the individual organism, delayed or arrested metamorphosis can have implications toward population-level effects; however, significant effects on metamorphic rates are typically considered in a weight-of-evidence evaluation to determine a chemical's potential to cause thyroid disruption.